acetophenone carboxylase
EC 6.4.1.8
Class: Ligases > Forming carbon-carbon bonds > Ligases that form carbon-carbon bonds (only sub-subclass identified to date)
Systematic name: acetophenone:carbon-dioxide ligase (ADP-forming)

Reaction:
  2 ATP + acetophenone + HCO3- + H2O + H+ = 2 ADP + 2 phosphate + 3-oxo-3-phenylpropanoate

Reactions in KEGG:
  2 ATP + Acetophenone + HCO3- + H2O + H+ <=> 2 ADP + 2 Orthophosphate + 3-Oxo-3-phenylpropanoate (R05453)

Substrates:
  ATP; acetophenone; HCO3-; H2O; H+

Products:
  ADP; phosphate; 3-oxo-3-phenylpropanoate

Pathways:
  Ethylbenzene degradation (map00642)
  Microbial metabolism in diverse environments (map01120)

Comment:
  The enzyme is involved in anaerobic degradation of ethylbenzene. No activity with acetone, butanone, 4-hydroxy-acetophenone or 4-amino-acetophenone.

Orthologs:
  acetophenone carboxylase (apc, K10701)

History:
  EC 6.4.1.8 created 2011

References:
  Jobst B et al. ATP-dependent carboxylation of acetophenone by a novel type of carboxylase. J Bacteriol 192:1387-94 (2010) PMID:20047908
